Lectin-Induced Complement Pathway
Source: PathBank, through Pathway Commons. Organism: Homo sapiens.
Genes (13): C2, C3, C4A, C4B, C4B_2, C5, C6, C7, C8A, C9, MASP1, MASP2, MBL2
The pairs below are inferred automatically from reactions and complexes. Any citations are for those, not for the pair itself.

Binary relations derived from the pathway's reactions:
- Found in complexes with one another: C2, C3, C4B, C5, C6.
- Found in complexes with one another: C2, C3, C4B_2, C5, C6.
- Found in complexes with one another: C5, C6, C7, C8A, C9 [PMID 14681455, 26489954, 26841837, 30552328, 34667172].
- Found in complexes with one another: C4A, C4B.
- Found in complexes with one another: C4A, C4B_2.
- Found in complexes with one another: MASP1, MASP2, MBL2.
- C2 interacts with MASP1 [PMID 10946292]; MASP2, MBL2.
- C4A interacts with MASP1 [PMID 10946292, 23785123]; MASP2 [PMID 22071314, 23785123, 34290717, 888800000002]; MBL2.
- Each of C4B, C4B_2 interacts with MASP1 [PMID 10946292, 23785123]; MASP2 [PMID 22071314, 23785123, 34290717]; MBL2.
- MASP1 interacts with MASP2 [PMID 10679061, 10878362, 11907111, 22607836, 23785123]; MBL2 [PMID 10878362, 19939495, 20956340, 21035894, 22607836, 22854970 and 5 more].
- MASP2 interacts with MBL2 [PMID 10878362, 11290788, 15117939, 22607836, 27104295, 32041782 and 1 more].